Regulon: Lysine regulon
Organism: Vibrio shilonii AK1
Source: RegPrecise 3
Regulator type: RNA regulatory element
Size: 2 genes in 2 operons
Method: comparative genomics reconstruction; positions are relative to the first gene's start codon
Biological process: Lysine biosynthesis
Effector: Lysine
Regulator family: RF00168
Regulog: Lysine - Vibrionales

Regulated operons:
- lysC. Element: ACAGCGGAAGAGGAG... at -275 (score 81.1). Genes: lysC (VSAK1_13886): Aspartokinase (EC 2.7.2.4).
- lysW. Element: TTTGATGTAGAGGCG... at -296 (score 117.9). Genes: lysW (VSAK1_00180): Predicted lysine transporter, NhaC family.
